MNXR106201: Resistance-Nodulation-Cell Division (RND)

Reaction: hydrogencarbonate [side 1] + S-glutathionyl-ethacrynic-acid [side 1] + prostaglandin H2 [side 2] = hydrogencarbonate [side 2] + S-glutathionyl-ethacrynic-acid [side 2] + prostaglandin H2 [side 1]
Mass and charge balanced. Transport between compartments.
Compounds:
- hydrogencarbonate (MNXM1094693; chebi:17544), CHO3, charge -1, SMILES [H]OC(=O)[O-]
- S-glutathionyl-ethacrynic-acid (MNXM162248; biggM:HC02201), C23H27Cl2N3O9S, charge 0, SMILES C=C(CC)C(=O)C1=C(Cl)C(Cl)=C(OCC(=O)SC[C@H](NC(=O)CC[C@H](N)C(=O)O)C(=O)NCC(=O)O)C=C1
- prostaglandin H2 (MNXM730289; chebi:57405), C20H31O5, charge -1, SMILES CCCCC[C@H](O)/C=C/[C@@H]1[C@@H](C/C=C\CCCC(=O)[O-])[C@@H]2C[C@H]1OO2
EC numbers: 2.A.60.1.5

The same reaction in each source database:
- BiGG r2304 (Resistance-Nodulation-Cell Division (RND)): Bicarbonate [extracellular] + Prostaglandin H2 [cytosol] + S-glutathionyl-ethacrynic-acid [extracellular] = Bicarbonate [cytosol] + Prostaglandin H2 [extracellular] + S-glutathionyl-ethacrynic-acid [cytosol]
